DUR3 (SGD:S000001008)
Organism: Saccharomyces cerevisiae S288C
Type: Gene Ontology causal activity model

Annotated activities:
- DUR3 acts in spermidine transport [PMID 17218313]
- DUR3 acts in urea transport [PMID 8335627]
- DUR3 acts in putrescine transport [PMID 17218313]
- DUR3 has putrescine transmembrane transporter activity [PMID 17218313]
- DUR3 has spermidine transmembrane transporter activity [PMID 17218313]
- DUR3 has urea transmembrane transporter activity [PMID 8335627]
Other statements:
- DUR3 (located in cell periphery) [PMID 26928762]
- DUR3 (located in endoplasmic reticulum) [PMID 26928762]
- DUR3 (located in plasma membrane) [PMID 8335627]